Target: SCARA3
Organism: Homo sapiens
Identifier: Q6AZY7
Protein name: Scavenger receptor class A member 3

Regulation collected from pathway and interaction resources:
TP53 (Cellular tumor antigen p53) acts on SCARA3 [SPIKE; PMID 18431400]

Intercellular roles and location: intracellular, transmembrane